Organism: Arabidopsis thaliana
Source: PlantGSEA

Genes (75):
- ABCB12 (P-glycoprotein 12)
- ACD1 (Pheophorbide a oxygenase family protein with Rieske 2Fe-2S domain-containing protein)
- ADH1 (alcohol dehydrogenase 1)
- AGP2 (arabinogalactan protein 2)
- AILP1 (aluminum induced protein with YGL and LRDR motifs)
- AlaAT1 (alanine aminotransferas)
- ALPHA-SNAP2 (alpha-soluble NSF attachment protein 2)
- APP1 (aminopeptidase P1)
- ASP2 (aspartate aminotransferase 2)
- AT1G03520 (Core-2/I-branching beta-1,6-N-acetylglucosaminyltransferase family protein)
- AT1G60420 (DC1 domain-containing protein)
- AT1G75990 (PAM domain (PCI/PINT associated module) protein)
- AT1G80440 (Galactose oxidase/kelch repeat superfamily protein)
- AT2G21390 (Coatomer, alpha subunit)
- AT3G03610 (ELMO/CED-12 family protein)
- AT3G05510 (Phospholipid/glycerol acyltransferase family protein)
- AT3G13310 (Chaperone DnaJ-domain superfamily protein)
- AT3G17410 (Protein kinase superfamily protein)
- AT3G28960 (Transmembrane amino acid transporter family protein)
- AT3G55410 (2-oxoglutarate dehydrogenase, E1 component)
- AT4G02620 (vacuolar ATPase subunit F family protein)
- AT4G19650 (Mitochondrial transcription termination factor family protein)
- AT4G34150 (Calcium-dependent lipid-binding (CaLB domain) family protein)
- AT4G35840 (RING/U-box superfamily protein)
- AT5G05010 (clathrin adaptor complexes medium subunit family protein)
- AT5G17650 (glycine/proline-rich protein)
- AT5G20000 (AAA-type ATPase family protein)
- AT5G22850 (Eukaryotic aspartyl protease family protein)
- AT5G23400 (Leucine-rich repeat (LRR) family protein)
- AT5G35735 (Auxin-responsive family protein)
- AT5G55180 (O-Glycosyl hydrolases family 17 protein)
- AT5G59450 (GRAS family transcription factor)
- ATDAD1 (Defender against death (DAD family) protein)
- ATSTE24 (Peptidase family M48 family protein)
- BTI1 (VIRB2-interacting protein 1)
- BZIP60 (basic region/leucine zipper motif 60)
- BZIP9 (basic leucine zipper 9)
- CBL1 (calcineurin B-like protein 1)
- CDC48 (cell division cycle 48)
- CHI (chitinase)
- CYCP1;1 (cyclin p1;1)
- CYP81D8 (cytochrome P450, family 81, subfamily D, polypeptide 8)
- CYSB (cystatin B)
- EDS16 (ADC synthase superfamily protein)
- EFE (ethylene-forming enzyme)
- GAD4 (glutamate decarboxylase 4)
- GLP5 (germin-like protein 5)
- GR1
- GSTZ1 (glutathione S-transferase zeta 1)
- MT1C (metallothionein 1C)
- NRT1.7 (nitrate transporter 1.7)
- PAP18 (purple acid phosphatase 18)
- PK3 (serine/threonine protein kinase 3)
- PMDH1 (peroxisomal NAD-malate dehydrogenase 1)
- PNG1 (peptide-N-glycanase 1)
- PP2-A3 (phloem protein 2-A3)
- PRX52 (Peroxidase superfamily protein)
- RAB1A (RAB GTPase homolog 1A)
- RABG3E (RAB GTPase homolog G3E)
- RBL4 (RHOMBOID-like protein 4)
- RD2 (Adenine nucleotide alpha hydrolases-like superfamily protein)
- SBH1 (sphingoid base hydroxylase 1)
- SOT12 (sulfotransferase 12)
- SUS1 (sucrose synthase 1)
- TAG1 (membrane bound O-acyl transferase (MBOAT) family protein)
- TMN7 (transmembrane nine 7)
- TPS11 (trehalose phosphatase/synthase 11)
- UBC3 (ubiquitin-conjugating enzyme 3)
- UGE2 (UDP-D-glucose/UDP-D-galactose 4-epimerase 2)
- VSR1 (vacuolar sorting receptor homolog 1)
- WIH1 (cysteine-rich TM module stress tolerance protein)
- WRKY33 (WRKY DNA-binding protein 33)
- XTH14 (xyloglucan endotransglucosylase/hydrolase 14)
- XYP1 (Bifunctional inhibitor/lipid-transfer protein/seed storage 2S albumin superfamily protein)
- YLS9 (Late embryogenesis abundant (LEA) hydroxyproline-rich glycoprotein family)

Gene set: GOODWIN_SEEDLINGS_50MM-AL-TREATMENT_UP
Up-regulated transcripts in Arabidopsis seedlings in response to 50 ?M Al treatment (Table 2 PubmedID:NA)
Collection: other
